Causal activity model. Organism: Saccharomyces cerevisiae S288C.

1. activity of ARB1 [PMID 32320318]
   is causally upstream of or within protein unfolding [PMID 32320318]

Gene products: ARB1

Model: enabled by ARB1 Scer